# Lysine
KEGG compound C16440

## Properties
  Formula: C6H14N2O2
  Exact mass: 146.1055
  Mol weight: 146.19

## Cross-references
  PubChem: 47205736
  ChEBI: 25094
  J-GLOBAL: J1.280G
